Hmgn5 (MGI:MGI:1355295)
GO-CAM causal activity model. Organism: Mus musculus.

Annotated activities:
- Hmgn5 has chromatin binding [direct assay: PMID 10692437]
- Hmgn5 acts causally upstream of or within glutathione metabolic process [mutant phenotype: PMID 24392144]
- Hmgn5 acts causally upstream of or within chromatin organization [mutant phenotype: PMID 24392144]
- Hmgn5 acts causally upstream of or within regulation of transcription by RNA polymerase II [mutant phenotype: PMID 21278158]
Other statements:
- Hmgn5 (located in nucleoplasm) [direct assay: PMID 10692437]
- Hmgn5 (located in nucleus) [direct assay: PMID 24392144]